A mathematical model (Homo sapiens)

Compartments: cell (size 1) BTO:0000093

Species
- p53: symbol x; initial 0; UniProt P04637 TP53
- Mdm2: symbol y; initial 0.9; UniProt Q00987 MDM2

Reactions
1. p53 production: (nothing) => p53
   rate = compartment * beta_x * S^n / (S^n + 1) * psi
   GO:0006412
2. Mdm2 dependent p53 degradation: p53 => (nothing)
   modifier: Mdm2 (raises the rate)
   rate = compartment * alpha_xy * y * x
   GO:0042176
3. p53 dependent Mdm2 production: (nothing) => Mdm2
   modifier: p53
   rate = compartment * beta_y * psi * delay(x, tau)
   GO:0042176
4. Mdm2 degradation: Mdm2 => (nothing)
   rate = compartment * alpha_y * y
   GO:0044257

Rules and equations
- d(S)/dt = beta_S - alpha_S * y * S

Parameters
beta_x = 0.9; psi = 1; alpha_xy = 1.4; beta_y = 1; alpha_y = 0.7; tau = 0.9; S = 0; beta_S = 0.9; alpha_S = 2.7; n = 4

This is Zatorsky2006_p53_Model6 (BioModels BIOMD0000000155).

Organism: Homo sapiens
Publication: PMID 16773083
Annotated as: KEGG hsa04115, GO:0030330

The model reproduces Fig 6B of the paper for model 6. The model was reproduced using XPP.